L-leucine biosynthesis in Salmonella paratyphi B (strain ATCC BAA-1250 / SPB7)

Class: Amino-acid biosynthesis

Sub-pathway: L-leucine from 3-methyl-2-oxobutanoate
Step 1 of 4: 2-isopropylmalate synthase, gene leuA (SPAB_00143), UniProt A9MZK0, EC 2.3.3.13
  3-methyl-2-oxobutanoate + acetyl-CoA + H2O = (2S)-2-isopropylmalate + CoA + H(+) [RHEA:21524]
  Cofactors: Mn(2+)
  Location: Cytoplasm
  Evidence for the pathway: by sequence model
